Caption: Proposed pathway for coupled production and metabolism of transmitter glutamate using aspartate transamination for exchange between α-KG and glutamate. Joint pyruvate carboxylase and pyruvate dehydrogenase activation generates a “new” molecule of citrate (lower left corner) as detailed in . Citrate-derived α-KG exiting the mitochondrial membrane leaves the astrocytic TCA cycle and is transaminated with aspartate to form glutamate, with concomitant oxaloacetate (OAA) formation from aspartate. The mitochondrial exit of α-KG occurs via the α-ketoglutarate/malate exchanger, generally acknowledged to be expressed in astrocytes, and the cytosolic malate with which it is exchanged, is generated via NADH-supported reduction of oxaloacetate generated from aspartate. Glutamate is amidated to glutamine (pathway 1), which is transferred to glutamatergic neurons (without indication of any extracellular space in the Figure). High extracellular concentrations of glutamate or glutamine (blue arrow) will at least in cultured astrocytes make the astrocytic production of glutamate and glutamine unnecessary (and/or prevent the reaction for thermodynamic reasons) and thereby inhibit glutamate formation from α-KG and the associated transamination of aspartate. In neurons glutamine is in a complex pathway converted to glutamate, accumulated in vesicles and released as transmitter glutamate (pathway 2). Subsequent reuptake of glutamate and oxidative metabolism in astrocytes (pathway 3) is normally of similar magnitude as the production of glutamate described above. Cytosolic glutamate is transferred to mitochondria via the aspartate-glutamate exchanger AGC1 (aralar) in exchange with mitochondrial aspartate generated from OAA formed during the synthesis of glutamate (pathway 4) and re-converted to aspartate during transamination of glutamate to α-KG. In turn, the cytosolic aspartate is used during glutamate synthesis in the transamination of α-KG to glutamate in pathway 1 after transfer via pathway 4. However, when glutamate production from α-KG is inhibited by high extracellular concentrations of glutamate or glutamine (blue arrow) or by excess ammonia (inhibiting the neuronal glutaminase []), the exit of aspartate to the cytosol in exchange with glutamate during glutamate oxidation will no longer be compensated for by aspartate use during glutamate formation. This abolishes glutamate oxidation via AAT, so that formation of α-KG must be catalyzed by glutamate dehydrogenase (GDH). This is unlikely normally to take place in vivo since elevated extracellular glutamate only occurs during bursts of neuronal activity and glutamate uptake and glutamine synthesis rapidly clear extra- and intracellular glutamate. Metabolism of α-KG is only shown via malate exit and pyruvate formation. Since this is an oxidation in the cytosol it must be followed by malate aspartate shuttle (MAS)-mediated transfer of a reducing equivalent to the mitochondria. Biosynthesis of glutamine is shown in brown and metabolic degradation of glutamate in blue. Synthesis of glutamine and export from the glia is critical since it restores nitrogen balance (otherwise concentrations of glutamate and aspartate would continuously rise). Redox shuttling and astrocytic release of glutamine and uptake of glutamate are shown in black, and neuronal uptake of glutamine, hydrolysis to glutamate, and its release is shown in red. Reactions involving or resulting from transamination between aspartate and oxaloacetate (OAA) are shown in green. Small blue oval shows pyruvate carrier into mitochondria and small purple oval malate carrier out from mitochondria. AGC1, aspartate/glutamate exchanger, aralar; α-KG, α-ketoglutarate; Glc, glucose; Pyr, pyruvate; OGC, malate/α-ketoglutarate exchanger. AGC1 is for graphical reasons only indicated during the initial part of glutamate oxidation, where it constitutes part of the suggested pathway, but not where it is generally acknowledged to function in MAS, i.e., during synthesis of pyruvate from glucose (pathway 1) and from malate (pathway 3). The glutamine–(GABA) cycle is accordingly extremely dependent upon the abundant expression of AGC1 in astrocytes described above. However, if malate generated during glutamate degradation does not exit the TCA cycle but is further metabolized to α-KG, allowing re-synthesis of another molecule of glutamate from only one molecule of pyruvate and abrogating pyruvate formation from malate () trafficking via AGC1 will be considerably reduced, although certainly not abolished. Slightly modified from [].
Paper: Glutamine-Glutamate Cycle Flux Is Similar in Cultured Astrocytes and Brain and Both Glutamate Production and Oxidation Are Mainly Catalyzed by Aspartate Aminotransferase. Leif Hertz, et al. Biology (Basel). 2017 Mar;6(1):17. PMC5372010, Figure 3
Pathway figure: Proposed pathway for coupled production and metabolism of transmitter glutamate using aspartate transamination for exchange between Alpha-KG and glutamate
